MNXR96943: Cystathionine beta-lyase, cystine

Reaction: pyruvate (MNXM23) + NH4(+) (MNXM729302) + S-sulfanyl-L-cysteine (MNXM735173) = L-cystine (MNXM927) + H2O (WATER)
Mass and charge balanced.
Compounds:
- pyruvate (MNXM23; chebi:15361), C3H3O3, charge -1, SMILES CC(=O)C(=O)[O-]
- NH4(+) (MNXM729302; chebi:28938), H4N, charge 1, SMILES [H][N+]([H])([H])[H]
- S-sulfanyl-L-cysteine (MNXM735173; chebi:58591), C3H7NO2S2, charge 0, SMILES [NH3+][C@@H](CSS)C(=O)[O-]
- L-cystine (MNXM927; chebi:35491), C6H12N2O4S2, charge 0, SMILES [NH3+][C@@H](CSSC[C@H]([NH3+])C(=O)[O-])C(=O)[O-]
- H2O (WATER; mnx:WATER), H2O, charge 0, SMILES [H]O[H]
EC numbers: 4.4.1.-; 4.4.1.1 (cystathionine gamma-lyase); 4.4.1.13 (cysteine-S-conjugate beta-lyase); 4.4.1.3 (dimethylpropiothetin dethiomethylase); 4.4.1.35 (L-cystine beta-lyase); 4.4.1.8 (Transferred entry: 4.4.1.13); 4.4.1.k

The same reaction in each source database:
- BiGG CTINBL (Cystathionine beta-lyase, cystine): Ammonium + Pyruvate + Thiocysteine = H2O H2O + L Cystine C6H12N2O4S2
- BiGG CYSLYSL (L-Cystine Lysteine-lyase (deaminating)): Ammonium + Pyruvate + Thiocysteine = H2O H2O + L Cystine C6H12N2O4S2
- KEGG R02408 (L-cystine thiocysteine-lyase (deaminating; pyruvate-forming)): L-Cystine + H2O <=> Pyruvate + Ammonia + Thiocysteine
- MetaCyc CYSTHIOCYS-RXN: L-cystine + H2O => S-sulfanyl-L-cysteine + pyruvate + ammonium
- Rhea 24927: L-cystine + H2O = S-sulfanyl-L-cysteine + pyruvate + NH4(+)
- SABIO-RK 2346: H2O + L-Cystine = Pyruvate + NH3 + Thiocysteine
- ModelSEED rxn01735 (L-Cystine L-Cysteine-lyase (deaminating); L-Cystine Lysteine-lyase (deaminating); R02408; cystathionine beta-lyase, cystine): H2O + L-Cystine = NH3 + Pyruvate + Thiocysteine
- ModelSEED rxn19350 (CYSTHIOCYS-RXN.c): H2O + Cystine = NH3 + Pyruvate + Thiocysteine
- ModelSEED rxn34670 (cystathionine beta-lyase, cystine; L-Cystine L-Cysteine-lyase (deaminating); L-Cystine Lysteine-lyase (deaminating); R_CTINBL): H2O + L-Cystine = NH3 + Pyruvate + Thiocysteine
- VMH CYSLYSL: Water + L-cystine => Ammonium + Pyruvate + 3-disulfanyl-L-alanine
